Relations of Homo sapiens PLCZ1 in Comparative Toxicogenomics Database, through Pathway Commons
Pathway Commons computed the links between genes from records about chemicals. Many just mean that two genes share a chemical or a treatment in the cited papers.

PLCZ1 is affected by CGP 52608 [PMID 28238834]; benzo[a]pyrene [PMID 27901495]; silicon dioxide [PMID 23806026].
PLCZ1 is in a complex with RORA.